Huangqin-Tang
Homo sapiens, Comparative Toxicogenomics Database, MeSH C439205

Interactions in context:
- dorsomorphin inhibits the reaction [Huangqin-Tang inhibits the reaction [Palmitic Acid results in increased expression of FASN protein]] (PMID 37142143)
- Huangqin-Tang inhibits the reaction [Palmitic Acid results in increased expression of FASN mRNA] (PMID 37142143)
- Huangqin-Tang inhibits the reaction [Palmitic Acid results in increased expression of FASN protein] (PMID 37142143)
- Huangqin-Tang inhibits the reaction [Palmitic Acid results in increased expression of IL6 mRNA] (PMID 37142143)
- Huangqin-Tang inhibits the reaction [Palmitic Acid results in increased secretion of IL6 protein] (PMID 37142143)
- dorsomorphin inhibits the reaction [Huangqin-Tang inhibits the reaction [Palmitic Acid results in increased expression of SREBF1 protein]] (PMID 37142143)
- Huangqin-Tang inhibits the reaction [Palmitic Acid results in increased expression of SREBF1 mRNA] (PMID 37142143)
- Huangqin-Tang inhibits the reaction [Palmitic Acid results in increased expression of SREBF1 protein] (PMID 37142143)
- Huangqin-Tang inhibits the reaction [Palmitic Acid results in increased expression of TNF mRNA] (PMID 37142143)

Effects on cell and tissue processes:
- dorsomorphin inhibits the reaction [Huangqin-Tang inhibits the reaction [Palmitic Acid results in increased lipid droplet formation]], in Sebaceous Glands, Cell Line (PMID 37142143)
- Huangqin-Tang inhibits the reaction [Palmitic Acid results in increased lipid droplet formation], in Sebaceous Glands, Cell Line (PMID 37142143)
